MNXR111558: theophylline:oxygen oxidoreductase (N3-demethylating)

Reaction: NADH (MNXM10) + H(+) (MNXM1) + theophylline (MNXM2291) + O2 (MNXM735438) = 1-methyl-7H-xanthine (MNXM1106901) + formaldehyde (MNXM1364673) + NAD(+) (MNXM8) + H2O (WATER)
Mass and charge balanced.
EC numbers: 1.13.12.-; 1.14.13.179 (methylxanthine N(3)-demethylase)

The same reaction in each source database:
- KEGG R07975 (theophylline:oxygen oxidoreductase (N3-demethylating)): Theophylline + NADH + H+ + Oxygen <=> 1-Methylxanthine + NAD+ + Formaldehyde + H2O
- ModelSEED rxn07765 (R07975; theophylline N1-demethylase; theophylline:oxygen oxidoreductase (N3-demethylating)): NADH + O2 + H+ + Theophylline = H2O + NAD + Formaldehyde + 1-Methylxanthine
- VMH TPLNOR: O2 + h + Nicotinamide adenine dinucleotide - reduced + 1,3-Dimethylxanthine => Water + Nicotinamide adenine dinucleotide + 1-Methylxanthine + formaldehyde
